Organism: Mus musculus
Source: PhosphoSitePlus regulatory sites

Modified sites with a known effect (2):
- S325 phosphorylation: SELNGEAsKSQEMVH | process: cell adhesion, induced | note: hyaluronate binding is diminished when this residue is mutated | PMID 7528778
- S327 phosphorylation: LNGEASKsQEMVHLV | process: cell adhesion, induced | note: hyaluronate binding is diminished when this residue is mutated | PMID 7528778

Protein: CD44 (CD44 antigen)
Protein type: Cell adhesion; Membrane protein, integral; Motility/polarity/chemotaxis; Receptor, misc.
UniProt: P15379-2
